# (Gal)2 (GalNAc)1 (Glc)1 (GlcNAc)1 (Neu5Ac)1 (Cer)1
KEGG glycan G02823

Properties
Mass: 1184.1 (Cer)
Composition: (Gal)2 (GalNAc)1 (Glc)1 (GlcNAc)1 (Neu5Ac)1 (Cer)1

Cross-references
CCSD
GlyTouCan: G86712SX
JCGGDB: JCGG-STR021062
